MNXR166690: beta-amyrin 24-hydroxylase

Reaction: beta-amyrin (MNXM1077) + reduced [NADPH--hemoprotein reductase] (MNXM1090405) + O2 (MNXM735438) = oxidized [NADPH--hemoprotein reductase] (MNXM1090406) + 24-hydroxy-beta-amyrin (MNXM1371719) + H2O (WATER)
Not balanced or not checked.
Compounds:
- beta-amyrin (MNXM1077; chebi:10352), C30H50O, charge 0, SMILES CC1(C)CC[C@]2(C)CC[C@]3(C)C(=CC[C@@H]4[C@@]5(C)CC[C@H](O)C(C)(C)[C@@H]5CC[C@]43C)[C@@H]2C1
- reduced [NADPH--hemoprotein reductase] (MNXM1090405; rheaG:11964)
- O2 (MNXM735438; chebi:15379), O2, charge 0, SMILES O=O
- oxidized [NADPH--hemoprotein reductase] (MNXM1090406; rheaG:11965)
- 24-hydroxy-beta-amyrin (MNXM1371719; chebi:62459), C30H50O2, charge 0, SMILES CC1(C)CC[C@]2(C)CC[C@]3(C)C(=CC[C@@H]4[C@@]5(C)CC[C@H](O)[C@](C)(CO)[C@@H]5CC[C@]43C)[C@@H]2C1
- H2O (WATER; mnx:WATER), H2O, charge 0, SMILES [H]O[H]
EC numbers: 1.14.14.134 (beta-amyrin 24-hydroxylase)

The same reaction in each source database:
- Rhea 30991: beta-amyrin + reduced [NADPH--hemoprotein reductase] + O2 = 24-hydroxy-beta-amyrin + oxidized [NADPH--hemoprotein reductase] + H2O + H(+)
